SEED subsystem: Denitrification

Functional roles, each with the reactions it catalyses.

Cytochrome cd1 nitrite reductase (EC:1.7.2.1)
  H2O + Cytochrome c3+ + NO <=> Nitrite + Cytochrome c2+ (rxn00567)
Nitric-oxide reductase subunit B (EC 1.7.99.7)
  NADH + H+ + 2 NO => H2O + NAD + Nitrous oxide (rxn01806)
Nitric-oxide reductase subunit C (EC 1.7.99.7)
  NADH + H+ + 2 NO => H2O + NAD + Nitrous oxide (rxn01806)
Nitrous-oxide reductase (EC 1.7.99.6)
  NADH + H+ + Nitrous oxide => H2O + NAD + N2 (rxn11937)
Copper-containing nitrite reductase (EC 1.7.2.1)
  H2O + NO + Oxidized azurin <=> H+ + Nitrite + Reduced azurin (rxn05890)
Nitric-oxide reductase (EC 1.7.99.7), quinol-dependent
  Quinol + 2 NO => H2O + Chinone + Nitrous oxide (rxn11932)

Class: Nitrogen Metabolism